Reaction: STAT1 + ((IFNRJ2_activated)(SOCS1)) <-> ((IFNRJ2_activated)(SOCS1)(STAT1)) (SABIO-RK)

Mus musculus: enzyme, Cntfr (O88507), Jak1 (P52332), Ifna1 (P01572), Socs1 (O35716), Stat1 (P42225), Cntfr (O88507), Jak1 (P52332), Ifna1 (P01572), Socs1 (O35716), Stat1 (P42225). Source: Control mechanism of JAK/STAT signal transduction pathway (PMID 12527385).
  STAT1 + ((IFNRJ2_activated)(SOCS1)) + ((IFNRJ2_activated)(SOCS1)) + IFNRJ2_activated => ((IFNRJ2_activated)(SOCS1)(STAT1)) + IFNRJ2_activated + ((IFNRJ2_activated)(SOCS1)(STAT1)); tissue liver; bimolecular rate constant 8e+06 M^-1 s^-1, concentration(STAT1) 1e-06 M, unimolecular rate constant 0.8 s^-1